Reactions and enzymes of one metabolic pathway
1. taurine + 2-oxoglutarate + O2 = sulfite + aminoacetaldehyde + succinate + CO2
   enzyme: taurine dioxygenase (EC 1.14.11.17) [Escherichia coli K-12 tauD]
   note: natural substrates
   ids: KEGG R05320; MetaCyc RXN0-299; SABIO-RK 4928; BRENDA BR29133
2. taurine + H2O + acceptor = 2-sulfoacetaldehyde + NH3 + reduced acceptor
   enzyme: taurine dehydrogenase (EC 1.4.99.2)
   note: cytochrome c can serve as the acceptor (see R01685); natural substrates, generic
   ids: KEGG R07167; MetaCyc TAURINE-DEHYDROGENASE-RXN; BRENDA BR37055
Gene names in square brackets are Swiss-Prot proteins with that EC number.

Pathway: taurine degradation (BRENDA pathway; reactions matched in BKMS-react)